Reaction: 5-methyluridine(54) in tRNA + (6S)-5,6,7,8-tetrahydrofolate + NAD(+) = uridine(54) in tRNA + NADH + (6R)-5,10-methylene-5,6,7,8-tetrahydrofolate
Not balanced or not checked.

The same reaction in each source database:
- Rhea: uridine(54) in tRNA + (6R)-5,10-methylene-5,6,7,8-tetrahydrofolate + NADH + H(+) = 5-methyluridine(54) in tRNA + (6S)-5,6,7,8-tetrahydrofolate + NAD(+)

Names: methylenetetrahydrofolate--tRNA-(uracil(54)-C(5))-methyltransferase [NAD(P)H-oxidizing]
EC numbers: 2.1.1.74 (methylenetetrahydrofolate--tRNA-(uracil(54)-C(5))-methyltransferase [NAD(P)H-oxidizing])
Source identifiers: Rhea 16873
MetaNetX MNXR165835
